Uridine Monophosphate
Oryzias latipes, Comparative Toxicogenomics Database, MeSH D014542

Effects on cell and tissue processes:
- [bisphenol A affects pyrimidine nucleotide metabolic process] which results in increased abundance of Uridine Monophosphate, in Ovary (PMID 37581432)
